Reaction: (2E)-2-butenoate (MNXM1107967) + 2 a reduced ferredoxin [iron-sulfur] cluster (MNXM169) + 3 H(+) (MNXM1) = (2E)-but-2-enal (MNXM1364431) + 2 an oxidized ferredoxin [iron-sulfur] cluster (MNXM178) + H2O (WATER)
Mass and charge balanced.

The same reaction in each source database:
- MetaCyc: crotonaldehyde + H2O + 2 an oxidized ferredoxin [iron-sulfur] cluster => crotonate + 3 H+ + 2 a reduced ferredoxin [iron-sulfur] cluster

Names: aldehyde ferredoxin oxidoreductase
EC numbers: 1.2.7.5 (aldehyde ferredoxin oxidoreductase)
Source identifiers: MetaCyc RXN-21604
MetaNetX MNXR193253
